Drug: Nerinetide hydrochloride (USAN)
KEGG drug D11731

Properties:
- Formula: C105H188N42O30. nHCl

Efficacy:
- Neuroprotectant, PSD95 inhibitor

Targets:
- DLG4 (PSD95)

Pathways of the targets:
- Hippo signaling pathway (hsa04390)
- Glutamatergic synapse (hsa04724)
- Pathways of neurodegeneration - multiple diseases (hsa05022)

Comment:
- Treatment of acute ischemic stroke
- Chemical structure group: DG03092

Cross-references:
- CAS: 2273883-74-0
- PubChem: 405226597
